EC 3.4.21.78: granzyme A (BRENDA) (part 2 of 2)
Reaction: Hydrolysis of proteins, including fibronectin, type IV collagen and nucleolin. Preferential cleavage: -Arg-/-, -Lys-/- >> -Phe-/- in small molecule substrates

Protein in Mus musculus: studied in [Odake 1991, Simon 1986, Simon 1994, Vettel 1993, Hartmann 2011, Kaiserman 2014]; homozygous deficiency in enzyme [Pardo 2004]; Gzma (P11032) (granzyme A precursor; interleukin 4-deficient BALB/c mice and wild-type BALB/c controls) [Baschuk 2007]; Gzma (P11032) [Kaiserman 2006, van den Boogaard 2016, Velaga 2015, Uranga 2016, Zhou 2020]; Gzma (P11032) (gene gzmA) [Arias 2014]
Natural substrates and products in Mus musculus: TSP-1 has the capacity to stimulate B lymphocytes for proliferation in the absence of antigen [Simon 1986]; overview: possible roles of granzyme A: 1. involvement in T or NK cell-mediated cytolysis, 2. in extravasation of T-lymphocytes, 3. in regulation of B cell growth, 4. in control of viral infection [Simon 1994]; by cleaving a variety of basement membrane-associated substrates, granzyme A may disintegrate the supramolecular structure of subendothelial basement membranes in a way that allows a more rapid emigration of activated T-cells [Vettel 1993]; gasdermin B + H2O -> ? (granzyme A from cytotoxic lymphocytes cleaves gasdermin B (GSDMB) to trigger pyroptosis in target cells, predominantly at Lys244 within the interdomain linker. This cleavage unmaskes the pore-forming activity of GSDMB. Granzyme A, delivered into GSDMB-reconstituted cells by electroporation or perforin, induces extensive pyroptosis with interdomain cleavage of GSDMB) [Zhou 2020]
Substrates and products in Mus musculus: Benzyloxycarbonyl-Arg thiobenzyl ester + H2O -> ? [Odake 1991]; benzyloxycarbonyl-Gly-Arg thiobenzyl ester + H2O -> benzyloxycarbonyl-Gly-Arg + phenylmethanethiol [Odake 1991]; benzyloxycarbonyl-Lys-thiobenzyl ester + H2O -> benzyloxycarbonyl-Lys + phenylmethanethiol [Odake 1991, Simon 1994]; Boc-Ala-Ala-Arg-SBzl + H2O -> ? [Odake 1991]; Pro-Phe-Arg 4-methylcoumarin 7-amide + H2O -> ? [Odake 1991, Simon 1994]; D-Pro-Phe-Arg 4-nitroanilide + H2O -> D-Pro-Phe-Arg + 4-nitroaniline (low or no activity against peptide synthetic substrates carrying other amino acid sequences at position P2, P3 adjacent to L-arginine or against substrates in which amino acids other than L-arginine are bound to the nitroanilide group) [Simon 1986]; D-Pro-Phe-Arg 4-nitroanilide + H2O -> D-Pro-Phe-Arg + 4-nitroaniline [Simon 1994]; H-D-Pro-Phe-Arg p-nitroanilide + H2O -> H-D-Pro-Phe-Arg + p-nitroaniline (i.e. S2302, measurement of enzymatic activity of granzyme A activity in lysates of CD8+ TAL) [Baschuk 2007]; N-acetyl-Ile-Glu-Pro-Asp p-nitroanilide + H2O -> N-acetyl-Ile-Glu-Pro-Asp + p-nitroaniline (measurement of enzymatic activity of granzyme A activity in lysates of CD8+ TAL) [Baschuk 2007]; 3-[4,5-dimethylthiazol-2-yl]-2,5-diphenyltetrazolium bromide + H2O -> ? (MTT, benzyloxy-carbonyl-Lys-thiobenzyl ester, standard MTT-assay measuring loss of mitochondrial respiration, interspecies differences of granzyme A between human and mouse analyzed, mouse granzyme A is considerably more cytotoxic than human granzyme A) [Kaiserman 2006]; Abz-GLFRSLSS(K-dnp)D + H2O -> Abz-GLFR + SLSS(K-dnp)D (a quenched fluorescence peptide substrate) [Kaiserman 2014]; Abz-VANRSAS(Kdnp)D + H2O -> Abz-VANR + SAS(Kdnp)D (a quenched fluorescence peptide substrate) [Kaiserman 2014]; substrate specificity, comparison to the human enzyme at the peptide and proteome-wide levels, overview [Kaiserman 2014]; gasdermin B + H2O -> ? [Zhou 2020]
Inhibitors (-) in Mus musculus: 3,4-dichloroisocoumarin (poor) [Odake 1991]; Aprotinin [Odake 1991, Simon 1986, Simon 1994]; benzamidine [Odake 1991, Simon 1994]; diisopropyl fluorophosphate [Odake 1991, Simon 1986, Simon 1994]; Isocoumarins (mechanism-based isocoumarin inhibitors substituted with basic guanidino or isothiureidopropoxy groups) [Odake 1991]; leupeptin [Odake 1991, Simon 1986, Simon 1994]; phenylmethanesulfonyl fluoride [Odake 1991, Simon 1986, Simon 1994]; 3-aminobenzamidine [Simon 1986]; 4-aminobenzamidine [Simon 1986]; not: inhibitors of either thiol-, metallo- or carboxyl-proteinases [Simon 1986]; alpha2-Macroglobulin [Simon 1994]; antithrombin III [Simon 1994]; C1 esterase inhibitor [Simon 1994]; D-Pro-Phe-Arg-CH2Cl [Simon 1994]; Protease nexin-1 [Simon 1994]; Soybean trypsin inhibitor [Simon 1994]; Natural high MW inhibitors (binding to charged surfaces protects the enzyme) [Vettel 1993]; substrate specificity-based screening for potential inhibitors from the intracellular serpin family, overview. A lineage-specific increase in enzyme cytotoxic potential has driven cognate inhibitor evolution [Kaiserman 2014]; Serpinb6b (potent inhibitor, Serpinb6b employs an exosite to specifically inhibit dimeric but not monomeric murine enzyme. Kinetic analysis and modeling of the mGzmA-Serpinb6b Michaelis complex, overview) [Kaiserman 2014]
KM in Mus musculus: 0.13 mM for benzyloxycarbonyl-Lys thiobenzyl ester (mouse enzyme) [Odake 1991]; 0.14 mM for tert-butyloxycarbonyl-Ala-Ala-Arg thiobenzyl ester (mouse enzyme) [Odake 1991]; 0.16 mM for benzyloxycarbonyl-Gly-Arg thiobenzyl ester (mouse enzyme) [Odake 1991]; 0.315 mM for benzyloxycarbonyl-Arg thiobenzyl ester (mouse enzyme) [Odake 1991]
kcat in Mus musculus: 21 s-1 for benzyloxycarbonyl-Lys thiobenzyl ester (mouse enzyme) [Odake 1991]; 45 s-1 for tert-butyloxycarbonyl-Ala-Ala-Arg thiobenzyl ester (mouse enzyme) [Odake 1991]; 59 s-1 for benzyloxycarbonyl-Gly-Arg thiobenzyl ester (mouse enzyme) [Odake 1991]; 83 s-1 for benzyloxycarbonyl-Arg thiobenzyl ester (mouse enzyme) [Odake 1991]
Specific activity in Mus musculus: enzymatic activity of granzyme A measured in lysates of CD8+ tumor associated lymphocytes of interleukin 4-deficient and wild-type BALB/c mice, significant increase in the fraction of CD8+ tumor associated T-cells expressing granzyme A identified, in interleukin 4-deficient mice, the frequency of CD8+ tumor associated lymphocytes expressing granzyme A significantly increases between days 8 and 14, expression at background levels by day 21, increase in the percentage of CD8+ tumor associated lymphocytes expressing granzyme A less pronounced in wild-type mice [Baschuk 2007]; ability of human and mouse granzyme A to kill human or mouse cells in the presence of perforin analyzed, recombinant and native proteins tested, cytotoxic potential between mouse and human granzyme A different, mouse but not human granzyme A induces perforin-dependent cell death [Kaiserman 2006]
Function in Mus musculus: physiological function (in filarial infection with Litomosoides sigmodontis, worm loads are significantly reduced in gzmA/gzmB and in gzmB knockout mice during the whole course of infection, but enhanced only early in gzmA knockout compared with wild-type mice. GzmA/gzmB deficiency is associated with a defense-promoting Th2 cytokine and Ab shift, enhanced early inflammatory gene expression, and a trend of reduced alternatively activated macrophage induction, whereas gzmA deficiency is linked with reduced inflammation and a trend toward increased alternatively activated macrophages) [Hartmann 2011]; physiological function (wild-type and granzyme A-deficient mice eliminate the mouse pathogen Brucella microti from liver and spleen within 2 or 3 weeks, whereas the bacteria persist in mice lacking perforin or granzyme B as well as in mice depleted of Tc cells. Only gzmA-/- mice exhibit increased survival, which correlated with reduced proinflammatory cytokines, due to depletion of natural killer cells. Infection-related pathology, but not bacterial clearance, appears to require the enzyme) [Arias 2014]; evolution (the enzyme belongs to the granzyme serine protease family, key effector molecules expressed by cytotoxic lymphocytes. Peptide substrate specificity profile of mouse and human granzyme A, overview) [Kaiserman 2014]; physiological function (the murine enzyme shows a high cytotoxic potential in P815 mastocytoma target cells with streptolysin O) [Kaiserman 2014]; malfunction (pneumonia is induced in wild-type and GzmA-deficient (GzmA-/-) mice by intranasal inoculation of Streptococcus pneumoniae. In separate experiments, wild-type and GzmA-/- mice are treated with natural killer (NK) cell depleting antibodies. Upon infection, GzmA-/- mice show a better survival and lower bacterial counts in bronchoalveolar lavage fluid (BALF) and distant body sites compared to the wild-type mice. Although NK cells show strong GzmA expression, NK cell depletion does not influence bacterial loads in either wild-type or GzmA-/- mice. GzmA deficiency has little impact on lung pathology during late stage pneumococcal pneumonia) [van den Boogaard 2016]; physiological function (granzyme A contributes to the early inflammatory response in the lung. Granzyme A (GzmA) plays an unfavorable role in host defense during pneumococcal pneumonia by a mechanism that does not depend on natural killer cells. GzmA enhances bacterial dissemination and mortality in pneumococcal pneumonia) [van den Boogaard 2016]
Function in Mus musculus: malfunction (phenotypic characterization of gzmA-/- regulatory T cells (Tregs) efficiently homing to secondary lymphoid organs, GzmA-/- Tregs home efficiently to secondary lymphoid organs, overview. No difference between wild-type and GZMA-/- mice in Treg numbers in spleen and peripheral lymph nodes. Enzyme-deficient gzmA-/- Tregs cannot efficiently protect from GvHD-related inflammation and organ destruction in the intestinal tract with relevant crypt apoptosis detected in the small and large intestine) [Velaga 2015]; physiological function (granzyme A is required for regulatory T-cell mediated prevention of gastrointestinal graft-versus-host disease. Analysis of the role of granzyme A (GZMA) in a haploidentical murine graft-versus-host disease (GvHD) model using gzmA-/- donor regulatory T cells (Tregs) to clarify the functional relevance of GZMA for Treg-mediated suppression of GvHD. GZMA expressing Tregs protect against GvHD-related tissue damage of the intestine) [Velaga 2015]; malfunction (even though granzyme A is expressed by cytotoxic cells from mouse lungs during pulmonary infection, its deficiency in knockout mice does not have an effect in the control of Mycobacterium tuberculosis infection) [Uranga 2016]; physiological function (granzyme A is expressed in mouse lungs during Mycobacterium tuberculosis strain H37Rv infection but does not contribute to protection in vivo. Granzyme A does not have a crucial role in vivo in the protective response to tuberculosis) [Uranga 2016]; physiological function (granzyme A from cytotoxic lymphocytes cleaves gasdermin B to trigger pyroptosis in target cells. This immune effector mechanism promotes cytotoxic T lymphocyte-mediated tumor clearance in mice) [Zhou 2020]
Localisation in Mus musculus: cytoplasm (of effector cells) [Simon 1994]; the enzyme binds to natural basement membranes in a charge-dependent manner [Vettel 1993]; secretory granule (intracellular) [Vettel 1993]
Source tissue in Mus musculus: T-lymphocyte (cytotoxic) [Odake 1991]; T-lymphocyte [Simon 1986, Vettel 1993, Pardo 2004]; enriched cytoplasmic granules [Simon 1994]; T-lymphocyte (cee lysates, activated, including normal peripheral blood lymphocytes previously sensitized by interleukin 2 or nitrogen, not expressed by resting T-lymphocytes) [Simon 1994]; lymphocyte (lysates of CD8+ tumor associated lymphocytes, Interleukin 4-deficient mice) [Baschuk 2007]; lymphoma cell (standard MTT-assay applied) [Kaiserman 2006]; liver [Arias 2014]; natural killer cell [Arias 2014, Uranga 2016]; spleen [Arias 2014]; lymphocyte [Kaiserman 2014, Zhou 2020]; bronchoalveolar lavage fluid (BALF) [van den Boogaard 2016]; culture condition:CD8+ cell (constitutive expression of granzyme A) [van den Boogaard 2016]; lung [van den Boogaard 2016]; granzyme A is produced by a variety of cell types involved in the immune response [van den Boogaard 2016]; natural killer cell (constitutive expression of granzyme A) [van den Boogaard 2016]; gastrointestinal tract [Velaga 2015]; large intestine [Velaga 2015]; small intestine [Velaga 2015]; splenocyte [Velaga 2015]; T-lymphocyte (regulatory T cells (Tregs), CD4+ T-cells and CD4+CD25- T-cells from wild-type and gzmA-/- mice) [Velaga 2015]; lung (GZMA is expressed in lungs from wild-type and Mycobacterium tuberculosis-infected mice) [Uranga 2016]; most of the GZMA-positive cells (over 95%) in non-infected mice are positive for the NK1.1 surface marker with a small proportion of CD8+ and CD4+ T cells, indicating that in the absence of infection GZMA expression in lungs is mainly restricted to natural killer (NK) cells. Conversely, four weeks post-infection, percentage of NK1.1-positive GZMA-expressing cells decreases to 80%, due to the substantial increase observed in the percentage of GZMA-positive CD8+ and CD4+ T cells, (15% and 5%, respectively). In concurrence with these observations, both frequency and absolute number of CD4+ and CD8+ GZMA-expressing cells dramatically increase in lungs upon infection. Tuberculosis infection also leads to an increase in the number of GZMA-expressing NK cells [Uranga 2016]; neutrophil [Uranga 2016]; T-lymphocyte (CD8+ and CD4+ cells) [Uranga 2016]
Variants in Mus musculus: cell depleted bone marrow cells (TCD BM) and isolated T cell populations of wild type (WT) and gzmA-/- C57/BL6 donor mice are transferred into the BALB/c recipient mice after lethal irradiation. Immune tolerant and GvHD mice are monitored comparatively after adoptive T cell transfer for incidence, severity and clinical manifestation of GvHD by clinical and histopathological grading. After irradiation and transplantation the body weight of recipient mice declines in all treatment groups and increases again one week after transplantation. But two weeks after transplantation, mice from the GvHD group continuously lost weight in contrast to the immune tolerant groups. Histopathological investigations confirm a severe inflammation especially in the small and large intestine as GvHD target organs. Enzyme-deficient gzmA-/- Tregs cannot efficiently protect from GvHD-related inflammation and organ destruction in the intestinal tract with relevant crypt apoptosis detected in the small and large intestine [Velaga 2015]; generation of GzmA-/- knockout mice, backcrossed into the C57BL/6 background more than 10 times [Uranga 2016]
Subunits in Mus musculus: x * 60000, mouse, SDS-PAGE under nonreducing condition, x * 30000, SDS-PAGE under reducing condition, mouse [Simon 1986]; dimer (enzyme occurs as disulfide-linked homodimer of 60000 (mouse) and 50000 (human) with 2 catalytic sites, under reducing condition the MWs shift to 35000 and 25000, respectively) [Simon 1994]
Molecular weight in Mus musculus: 30000 Da (x * 60000, mouse, SDS-PAGE under nonreducing condition, x * 30000, SDS-PAGE under reducing condition, mouse) [Simon 1986]; 60000 Da (x * 60000, mouse, SDS-PAGE under nonreducing condition, x * 30000, SDS-PAGE under reducing condition, mouse) [Simon 1986]
pH optimum in Mus musculus: 8-8.5 (D-Pro-Phe-Arg 4-nitroanilide) [Simon 1986]; 7.5-8.5 (D-Pro-Phe-Arg 4-nitroanilide, mouse enzyme) [Simon 1994]
Cloning in Mus musculus: recombinant enzyme expression in Pichia pastoris [Kaiserman 2014]; expression in HEK-293T cells with a C-terminal Flag tag [Zhou 2020]
Application in Mus musculus: medicine (cytolytic T-lymphocytes from enzyme or granzyme B deficient mice similarly induce early proapoptotic features such as phosphatidyl serine exposure on plasma membrane, or reactive oxygen radical generation, though with distinct kinetics. Cytolytic T-lymphocytes from granzyme A, but not granzyme B deficient animals activate caspase 3 and 9. All granzyme-induced apoptotic features depend critically on perforin) [Pardo 2004]; medicine (proinflammatory gzmA and anti-inflammatory gzmB are novel modulators of the Th1/2 balance and defense in helminth infection) [Hartmann 2011]; medicine (the protease may be a therapeutic target for the prevention of bacterial sepsis without affecting immune control of the pathogen) [Arias 2014]
Names used in Mus musculus: Gzm A [Kaiserman 2014]; Gzma [van den Boogaard 2016, Velaga 2015, Uranga 2016, Zhou 2020]

Protein in Cyprinus carpio: D8WWX5 (sequence contains a putative signal peptide, eight consensus cysteine residues, one conserved IIGG motif and three conserved residues as central elements of the GzmA/K active site) [Huang 2010]
Expression in Cyprinus carpio: up-regulated (after spring viraemia of carp virus infection, transcripts accumulate in most immune-related tissues in a time-dependent manner. GzmA/K transcript is up-regulated in thymus tissue of GH transgenic carp) [Huang 2010]
Source tissue in Cyprinus carpio: blood (medium expression) [Huang 2010]; gill (predominant expression) [Huang 2010]; head kidney (predominant expression) [Huang 2010]; intestine (medium expression) [Huang 2010]; kidney (medium expression) [Huang 2010]; liver (low expression) [Huang 2010]; GzmA/K transcript is detected in all tissues tested [Huang 2010]; muscle (low expression) [Huang 2010]; skin (low expression) [Huang 2010]; spleen (predominant expression) [Huang 2010]; thymus (predominant expression) [Huang 2010]
Names used in Cyprinus carpio: GzmA/K [Huang 2010]

Protein in Rattus norvegicus: Gzma (Q8CJF4) [Hirayasu 2007]
Substrates and products in Rattus norvegicus: involvement of granzyme A in exacerbation and perpetuation of enteritis indicated, early increase of granzyme A in rats with experimentally induced ulcerative colitis shown [Hirayasu 2007]
Specific activity in Rattus norvegicus: measurement of granzyme A activity in large intestinal mucosal extracts of rats described [Hirayasu 2007]
Source tissue in Rattus norvegicus: large intestine (large intestinal mucosa of rats with experimentally induced ulcerative colitis) [Hirayasu 2007]
Names used in Rattus norvegicus: Gzma [Hirayasu 2007]

Protein in Dicentrarchus labrax: A0A076YF64 [Chaves-Pozo 2019]
Function in Dicentrarchus labrax: physiological function (high functional activity of GzmA in the innate cell-mediated cytotoxicity) [Chaves-Pozo 2019]
Expression in Dicentrarchus labrax: up-regulated (the expression of gzma gene in head-kidney leukocytes is significantly up-regulated against E-11 target cells compared to naive head-kidney leukocytes. mRNA levels of gzma is further increased during cell-mediated cytotoxicity assays against nodavirus-target cells) [Chaves-Pozo 2019]
Source tissue in Dicentrarchus labrax: leukocyte (head-kidney leukocyte) [Chaves-Pozo 2019]
Names used in Dicentrarchus labrax: Gzma [Chaves-Pozo 2019]

Protein in Sparus aurata: A0A5C2IE33 [Chaves-Pozo 2019]
Function in Sparus aurata: physiological function (high functional activity of GzmA in the innate cell-mediated cytotoxicity) [Chaves-Pozo 2019]
Expression in Sparus aurata: up-regulated (transcription of gzma is significantly up-regulated in seabream head-kidney leukocytes against mock-infected target cells compared to naive head-kidney leukocytes alone, and this up-regulation is even higher when the targets are infected with nodavirus) [Chaves-Pozo 2019]
Source tissue in Sparus aurata: leukocyte (head-kidney leukocyte. Transcription of gzma is significantly up-regulated in seabream head-kidney leukocytes against mock-infected target cells compared to naive head-kidney leukocytes alone, and this up-regulation is even higher when the targets are infected with nodavirus) [Chaves-Pozo 2019]
Names used in Sparus aurata: Gzma [Chaves-Pozo 2019]

Protein in Mammalia: studied in [Irmler 1995]
Substrates and products in Mammalia: Precursor of interleukin-1beta + H2O -> Interleucin-1beta (i.e. pIL-1beta, cleavage at Arg120) [Irmler 1995]; Val-Pro-Arg 4-methylcoumarin 7-amide + H2O -> ? [Irmler 1995]
Source tissue in Mammalia: T-lymphocyte [Irmler 1995]

Protein in Mus musculus B6: Gzma (P11032) (gene gzmA) [Arias 2014]

Protein in Mus musculus C57BL/6: Gzma (P11032) [van den Boogaard 2016, Uranga 2016]

References:
[Odake 1991] Odake, S.; Kam, C.M.; Narasimhan, L.; Poe, M.; Blake, J.T.; Krahenbuhl, O.; Tschopp, J.; Powers, J.C. Human and murine cytotoxic T lymphocyte serine proteases: subsite mapping with peptide thioester substrates and inhibition of enzyme activity and cytolysis by isocoumarins (1991), Biochemistry, 30, 2217-2227.
[Simon 1986] Simon, M.M.; Hoschutzky, H.; Fruth, U.; Simon, H.G.; Kramer, M.D. Purification and characterization of a T cell specific serine proteinase (TSP-1) from cloned cytolytic T lymphocytes (1986), EMBO J., 5, 3267-3274.
[Simon 1994] Simon, M.M.; Kramer, M.D. Granzyme A (1994), Methods Enzymol., 244, 68-79.
[Vettel 1993] Vettel, U.; Brunner, G.; Bar-Shavit, R.; Vlodavsky, I.; Kramer, M.D. Charge-dependent binding of granzyme A (MTSP-1) to basement membranes (1993), Eur. J. Immunol., 23, 279-282.
[Irmler 1995] Irmler, M.; Hertig, S.; MacDonald, H.R.; Sadoul, R.; Becherer, J.D.; Proudfoot, A.; Solari, R.; Tschopp, J. Granzyme A is an interleukin 1 beta-converting enzyme (1995), J. Exp. Med., 181, 1917-1922.
[Pardo 2004] Pardo, J.; Bosque, A.; Brehm, R.; Wallich, R.; Naval, J.; Mullbacher, A.; Anel, A.; Simon, M.M. Apoptotic pathways are selectively activated by granzyme A and/or granzyme B in CTL-mediated target cell lysis (2004), J. Cell Biol., 167, 457-468.
[Hirayasu 2007] Hirayasu, H.; Yoshikawa, Y.; Tsuzuki, S.; Fushiki, T. A role of a lymphocyte tryptase, granzyme A, in experimental ulcerative colitis (2007), Biosci. Biotechnol. Biochem., 71, 234-237.
[Baschuk 2007] Baschuk, N.; Utermoehlen, O.; Gugel, R.; Warnecke, G.; Karow, U.; Paulsen, D.; Brombacher, F.; Kroenke, M.; Deppert, W. Interleukin-4 impairs granzyme-mediated cytotoxicity of Simian virus 40 large tumor antigen-specific CTL in BALB/c mice (2007), Cancer Immunol. Immunother., 56, 1625-1636.
[Kaiserman 2006] Kaiserman, D.; Bird, C.H.; Sun, J.; Matthews, A.; Ung, K.; Whisstock, J.C.; Thompson, P.E.; Trapani, J.A.; Bird, P.I. The major human and mouse granzymes are structurally and functionally divergent (2006), J. Cell Biol., 175, 619-630.
[Huang 2010] Huang, R.; Zhong, S.; Liu, H.; Kong, R.; Wang, Y.; Hu, W.; Guo, Q. Identification and characterization of common carp (Cyprinus carpio L.) granzyme A/K, a cytotoxic cell granule-associated serine protease (2010), Fish Shellfish Immunol., 29, 388-398.
[Hartmann 2011] Hartmann, W.; Marsland, B.J.; Otto, B.; Urny, J.; Fleischer, B.; Korten, S. A novel and divergent role of granzyme A and B in resistance to helminth infection (2011), J. Immunol., 186, 2472-2481.
[Arias 2014] Arias, M.A.; Jimenez de Baguees, M.P.; Aguilo, N.; Menao, S.; Hervas-Stubbs, S.; de Martino, A.; Alcaraz, A.; Simon, M.M.; Froelich, C.J.; Pardo, J. Elucidating sources and roles of granzymes A and B during bacterial infection and sepsis (2014), Cell Rep., 8, 420-429.
[Kaiserman 2014] Kaiserman, D.; Stewart, S.E.; Plasman, K.; Gevaert, K.; Van Damme, P.; Bird, P.I. Identification of Serpinb6b as a species-specific mouse granzyme A inhibitor suggests functional divergence between human and mouse granzyme A (2014), J. Biol. Chem., 289, 9408-9417.
[van den Boogaard 2016] van den Boogaard, F.E.; van Gisbergen, K.P.; Vernooy, J.H.; Medema, J.P.; Roelofs, J.J.; van Zoelen, M.A.; Endeman, H.; Biesma, D.H.; Boon, L.; Vant Veer, C.; de Vos, A.F.; van der Poll, T. Granzyme A impairs host defense during Streptococcus pneumoniae pneumonia (2016), Am. J. Physiol. Lung Cell Mol. Physiol., 311, L507-L516 .
[Velaga 2015] Velaga, S.; Ukena, S.; Dringenberg, U.; Alter, C.; Pardo, J.; Kershaw, O.; Franzke, A. Granzyme a is required for regulatory T-cell mediated prevention of gastrointestinal graft-versus-host disease (2015), PLoS ONE, 10, e0124927 .
[Uranga 2016] Uranga, S.; Marinova, D.; Martin, C.; Pardo, J.; Aguilo, N. Granzyme A is expressed in mouse lungs during Mycobacterium tuberculosis infection but does not contribute to protection in vivo (2016), PLoS ONE, 11, e0153028 .
[Chaves-Pozo 2019] Chaves-Pozo, E.; Valero, Y.; Lozano, M.T.; Rodriguez-Cerezo, P.; Miao, L.; Campo, V.; Esteban, M.A.; Cuesta, A. Fish granzyme A shows a greater role than granzyme B in fish innate cell-mediated cytotoxicity (2019), Front. Immunol., 10, 2579.
[Zhou 2020] Zhou, Z.; He, H.; Wang, K.; Shi, X.; Wang, Y.; Su, Y.; Wang, Y.; Li, D.; Liu, W.; Zhang, Y.; Shen, L.; Han, W.; Shen, L.; Ding, J.; Shao, F. Granzyme A from cytotoxic lymphocytes cleaves GSDMB to trigger pyroptosis in target cells (2020), Science, 368, eaaz7548.